Harnessing the potential of hydrogels for advanced therapeutic applications: current achievements and future directions
Harnessing the potential of hydrogels for advanced therapeutic applications: current achievements and future directions. Peilin Lu, et al. Signal Transduct Target Ther. 2024;9:166. PMC11214942, F4

The cellular behavior mediated by the AKT pathway. The PI3K/Akt signaling pathway significantly influences cell survival, proliferation, metabolism, and other cellular processes. Upon reception of external stimuli, various surface receptors (e.g., RTKs, ion channel receptors, G protein-coupled receptors) can activate and recruit PI3K to the plasma membrane, which then phosphorylates PIP2 into PIP3. PIP3 subsequently recruits PDK1 to the cell membrane, leading to the phosphorylation and activation of Akt. This activation affects the expression or phosphorylation of downstream proteins (e.g., vimentin, p21, p27, Bax, etc.), ultimately influencing cellular outcomes, including apoptosis, migration, and proliferation, among others. Information is collected from published work–,, and Cell Signaling Technology (https://www.cellsignal.cn/). Adobe Illustrator was used to generate this figure. (Abbreviations: PI3K Phosphoinositide 3-kinase, PDK1 Protein kinase D1, AKT Protein kinase B, Bax Bcl-2-associated X protein, Bcl-2 B-cell lymphoma 2, Bim Bcl-2-interacting mediator of cell death, FoxO1 Forkhead box O1, Bad Bcl-2-associated death promoter, p21 Cip Cyclin-dependent kinase inhibitor 1, p27 Kip Cyclin-dependent kinase inhibitor 1B)

Text mining of the figure suggests these Homo sapiens genes: BAX, PDK1, BAD
